MNXR178778: TRANS-RXNAVI-26433.ce.brachyexp.CPD-9446_CPD-9446

Reaction: 1,5-anhydro-D-mannitol [side 1] = 1,5-anhydro-D-mannitol [side 2]
Mass and charge balanced. Transport between compartments.

The same reaction in each source database:
- ModelSEED rxn29446 (TRANS-RXNAVI-26433.ce.brachyexp.CPD-9446_CPD-9446): 1,5-Anhydro-D-mannitol [outside] = 1,5-Anhydro-D-mannitol [inside]
